# L20_leader regulon

Organism: Streptococcus mutans UA159
Source: RegPrecise 3
Regulator type: RNA regulatory element
Size: 3 genes in 1 operons
Method: comparative genomics reconstruction; positions are relative to the first gene's start codon

Regulated operons:
Operon infC-rpmI-rplT
  Element: GAGAAAAGCAGAAGT... at -142 (score 77.6)
  infC (SMU.697): Translation initiation factor 3
  rpmI (SMU.698): LSU ribosomal protein L35p
  rplT (SMU.699): LSU ribosomal protein L20p

Biological process: Ribosome biogenesis
Regulator family: RF00558
Regulog: L20_leader - Streptococcaceae
